Relations of Homo sapiens CDC42BPB in HumanCyc, through Pathway Commons
Pathway Commons derived these pairs by rule from the database's reactions. Any PMIDs belong to those reactions, and may not test the pair.

CDC42BPB catalyses a step that follows the step catalysed by OGA [PMID 11788610].